Pathway figure: AhR in tumor energy metabolism
Paper: The potential of aryl hydrocarbon receptor as receptors for metabolic changes in tumors. Zhiying Wang, et al. Front Oncol. 2024;14(NA). PMC10904539, F2
Text mining of the figure suggests these Homo sapiens genes: ARNT, AR, HK2, ABR, AHR, GAPDH, SUV39H1

Caption: Effects of AhR in tumor energy metabolism. The lncRNA-SLCC1 binds to the AhR and increases the expression of HK2, which activates glycolytic metabolism and promotes tumor growth. As a result of AhR’s activation of NADPH oxidase and subsequent upregulation in ROS production, the expression level of PKM2, the rate-limiting enzyme of aerobic glycolysis, is further increased. This boosts the aerobic glycolysis of tumor cells and encourages the growth of tumor cells via suppressing GAPDH and preventing glycolysis, AhR activation promotes Treg development via controlling the NAD+/SIRT1/SUV39H1/H3K9me3 signaling pathway
